Organism: Homo sapiens
Modification: cleavage

Substrates and sites (the sources may list a subunit or partner of the modifying enzyme):
1. GTF2A1: Asp235 [HPRD; PMID 16537915]; Asp274 [HPRD; PMID 16537915]
2. KMT2A: Asp2666 [HPRD; PMID 12393701, 12482972, 14636557]; Asp2718 [HPRD; PMID 12393701, 12482972, 14636557]

Enzyme: TASP1
Protein name: Threonine aspartase 1